# syndecan 1
KEGG ortholog K06257
Symbol: SDC1, CD138

Pathways
  ECM-receptor interaction (map04512)
  Cell adhesion molecules (map04514)
  Cytoskeleton in muscle cells (map04820)
  Malaria (map05144)
  Proteoglycans in cancer (map05205)
  Fluid shear stress and atherosclerosis (map05418)

Functional classification
  KEGG Orthology (KO) > Brite Hierarchies > Protein families: genetic information processing > Membrane trafficking
  KEGG Orthology (KO) > Brite Hierarchies > Protein families: signaling and cellular processes > CD molecules
  KEGG Orthology (KO) > Brite Hierarchies > Protein families: signaling and cellular processes > Proteoglycans
  Membrane trafficking > Exocytosis > Calcium ion-dependent exocytosis > Acrosomal exocytosis proteins
  CD molecules > Proteins
  Proteoglycans > Cell surface proteoglycans > Syndecan family (transmembrane HSPG)

Genes in model organisms
  Homo sapiens (human): SDC1
  Mus musculus (house mouse): Sdc1
  Rattus norvegicus (rat): Sdc1

References
  Lories V et al. Differential expression of cell surface heparan sulfate proteoglycans in human mammary epithelial cells and lung fibroblasts. J Biol Chem 267:1116-22 (1992) PMID:1339431
  Choi Y et al. Syndecans as cell surface receptors: Unique structure equates with functional diversity. Matrix Biol 30:93-9 (2011) doi:10.1016/j.matbio.2010.10.006
